Mycophenolic Acid
Homo sapiens, Comparative Toxicogenomics Database, MeSH D009173

Mycophenolic Acid results in increased expression of mRNA:
- ZBED8, NANOS1, PDCD4, RGS2 (PMID 24356939)
- CXCL8 (PMID 29594315)
- CYP1A1 (PMID 25929522)
- FOS (PMID 12730611)

Mycophenolic Acid results in decreased expression of mRNA:
- GCNA, HSPA5, KRCC1, LRRC37A3, SLC7A11, TSPOAP1 (PMID 24356939)

Mycophenolic Acid results in increased expression of protein:
- AKT1, PRKCA (PMID 21396949)
- BAK1 (PMID 16505121)
- IL6 (PMID 11981085)

Mycophenolic Acid results in decreased expression of protein:
- BCL2, OCLN, TJP1 (PMID 35321622)
- MAPT (PMID 16930453)

Mycophenolic Acid results in decreased expression of:
- KLRK1, NCR1, NCR2, NCR3 (PMID 20736080)

Mycophenolic Acid results in increased phosphorylation of protein:
- MAPK1, MAPK3, MAPK8 (PMID 35321622)

Mycophenolic Acid results in increased activity of protein:
- CASP3 (PMID 16059982)
- NR1I2 (PMID 25455453)

Mycophenolic Acid results in increased secretion of protein:
- CXCL8 (PMID 29408666)
- CYCS (PMID 16505121)

Mycophenolic Acid results in decreased expression of protein modified form:
- MAPK1, MAPK3 (PMID 20302854)

Mycophenolic Acid binds to protein:
- ALB (PMID 26892221)

Mycophenolic Acid results in increased cleavage of protein:
- CASP3 (PMID 35321622)

Mycophenolic Acid affects the activity of protein:
- TP53 (PMID 35435491)

Interactions in context:
- Mycophenolic Acid binds to and results in decreased activity of AR protein (PMID 25752796)
- Mycophenolic Acid inhibits the reaction [Hydrogen Peroxide results in increased phosphorylation of ATF1 protein] (PMID 20302854)
- [Mycophenolic Acid co-treated with Hypoxanthine] results in increased expression of BAX protein (PMID 21396949)
- [Mycophenolic Acid co-treated with Hypoxanthine] results in decreased expression of BCL2 protein (PMID 21396949)
- Mycophenolic Acid inhibits the reaction [BCL2 protein results in decreased susceptibility to Dexamethasone] (PMID 16505121)
- schizandrin A inhibits the reaction [Mycophenolic Acid results in decreased expression of BCL2 protein] (PMID 35321622)
- [Mycophenolic Acid co-treated with Hypoxanthine] results in increased activity of CASP3 protein (PMID 21396949)
- schizandrin A inhibits the reaction [Mycophenolic Acid results in increased cleavage of CASP3 protein] (PMID 35321622)
- Mycophenolic Acid inhibits the reaction [IL2 protein results in decreased expression of CDKN1B protein] (PMID 12193749)
- Mycophenolic Acid inhibits the reaction [Hydrogen Peroxide results in increased phosphorylation of CREB1 protein] (PMID 20302854)
- Mycophenolic Acid inhibits the reaction [Hydrogen Peroxide results in increased secretion of CXCL8 protein] (PMID 20302854)
- Mycophenolic Acid affects the reaction [Tetrachlorodibenzodioxin results in increased expression of CYP1A1 mRNA] (PMID 25929522)
- Mycophenolic Acid promotes the reaction [Benzo(a)pyrene results in increased expression of CYP1A1 mRNA] (PMID 25929522)
- Mycophenolic Acid promotes the reaction [Esomeprazole results in increased expression of CYP1A1 mRNA] (PMID 25929522)
- Mycophenolic Acid promotes the reaction [Tetrachlorodibenzodioxin results in increased expression of CYP1A1 mRNA] (PMID 25929522)
- Mycophenolic Acid promotes the reaction [Tetrachlorodibenzodioxin results in increased expression of CYP1A2 mRNA] (PMID 25929522)
- CYP2C8 protein results in increased methylation of Mycophenolic Acid (PMID 15570183)
- CYP3A4 protein results in increased methylation of Mycophenolic Acid (PMID 15570183)
- [Mycophenolic Acid results in increased activity of NR1I2 protein] which results in increased expression of CYP3A4 mRNA (PMID 25455453)
- CYP3A5 protein results in increased methylation of Mycophenolic Acid (PMID 15570183)
- Mycophenolic Acid binds to and results in decreased activity of ESR1 protein (PMID 25752796)
- Mycophenolic Acid binds to and results in decreased activity of ESR2 protein (PMID 25752796)
- Mycophenolic Acid inhibits the reaction [Hydrogen Peroxide results in increased phosphorylation of GSK3B protein] (PMID 20302854)
- [Mycophenolic Acid co-treated with Ionomycin co-treated with Tetradecanoylphorbol Acetate] results in increased expression of IFNG mRNA (PMID 29594315)
- [Mycophenolic Acid co-treated with Ionomycin co-treated with Tetradecanoylphorbol Acetate] results in increased expression of IL2 mRNA (PMID 29594315)
- [Mycophenolic Acid co-treated with Imatinib Mesylate] results in decreased phosphorylation of LYN protein (PMID 15604220)
- Mycophenolic Acid inhibits the reaction [Hydrogen Peroxide results in increased phosphorylation of MAPK1 protein] (PMID 20302854)
- schizandrin A inhibits the reaction [Mycophenolic Acid results in increased phosphorylation of MAPK1 protein] (PMID 35321622)
- Mycophenolic Acid inhibits the reaction [Hydrogen Peroxide results in increased phosphorylation of MAPK3 protein] (PMID 20302854)
- schizandrin A inhibits the reaction [Mycophenolic Acid results in increased phosphorylation of MAPK3 protein] (PMID 35321622)
- Mycophenolic Acid inhibits the reaction [Hydrogen Peroxide results in increased phosphorylation of MAPK8 protein] (PMID 20302854)
- schizandrin A inhibits the reaction [Mycophenolic Acid results in increased phosphorylation of MAPK8 protein] (PMID 35321622)
- Mycophenolic Acid inhibits the reaction [Hydrogen Peroxide results in increased phosphorylation of MAPK9 protein] (PMID 20302854)
- schizandrin A inhibits the reaction [Mycophenolic Acid results in decreased expression of OCLN protein] (PMID 35321622)
- Mycophenolic Acid binds to and results in decreased activity of PGR protein (PMID 25752796)
- Mycophenolic Acid inhibits the reaction [Hydrogen Peroxide results in increased phosphorylation of RELA protein] (PMID 20302854)
- [Mycophenolic Acid co-treated with Imatinib Mesylate] results in decreased phosphorylation of RPS6 protein (PMID 15604220)
- Mycophenolic Acid inhibits the reaction [SLC22A2 protein results in increased uptake of 4-(4-dimethylaminostyryl)-1-methylpyridinium] (PMID 21599003)
- [Mycophenolic Acid co-treated with Imatinib Mesylate] results in decreased phosphorylation of STAT5A protein (PMID 15604220)
- Mycophenolic Acid binds to and results in decreased activity of THRA protein (PMID 25752796)
- schizandrin A inhibits the reaction [Mycophenolic Acid results in decreased expression of TJP1 protein] (PMID 35321622)
- 4-cresol inhibits the reaction [[UGT1A9 protein results in increased glucuronidation of Mycophenolic Acid] which results in increased abundance of mycophenolic acid glucuronide] (PMID 31742356)
- [4-cresol inhibits the reaction [[UGT1A9 protein results in increased glucuronidation of Mycophenolic Acid] which results in increased abundance of mycophenolic acid glucuronide]] which results in increased abundance of Mycophenolic Acid (PMID 31742356)
- UGT1A9 gene SNP affects the metabolism of Mycophenolic Acid (PMID 18498916)
- UGT1A9 protein results in increased glucuronidation of Mycophenolic Acid (PMID 18816295, 31742356)
- [UGT1A9 protein results in increased glucuronidation of Mycophenolic Acid] which results in increased abundance of mycophenolic acid glucuronide (PMID 31742356)

Effects on cell and tissue processes:
- Guanosine inhibits the reaction [Mycophenolic Acid results in increased apoptotic process], in Plasma Cells, Cell Line, Tumor (PMID 16505121)
- [Mycophenolic Acid co-treated with Imatinib Mesylate] results in increased apoptotic process, in Kidney, Epithelial Cells, Cell Line (PMID 15604220)
- Mycophenolic Acid inhibits the reaction [BCL2 protein inhibits the reaction [Dexamethasone results in increased apoptotic process]], in Plasma Cells, Cell Line, Tumor (PMID 16505121)
- Mycophenolic Acid results in increased apoptotic process, in Plasma Cells, Cell Line, Tumor (PMID 16505121)
- Mycophenolic Acid results in increased apoptotic process, in B-Lymphocytes (PMID 19005412)
- Mycophenolic Acid results in increased apoptotic process, in Caco-2 Cells (PMID 35321622)
- schizandrin A inhibits the reaction [Mycophenolic Acid results in increased apoptotic process], in Caco-2 Cells (PMID 35321622)
- Mycophenolic Acid inhibits the reaction [CXCL12 protein results in increased cell chemotaxis], in Jurkat Cells (PMID 26314263)
- Mycophenolic Acid results in decreased cell cycle, in T-Lymphocytes, Cell Line, Tumor (PMID 16059982)
- Mycophenolic Acid results in decreased cell cycle, in T-Lymphocytes (PMID 12193749)
- Mycophenolic Acid results in decreased cell cycle, in Plasma Cells, Cell Line, Tumor (PMID 16505121)
- Mycophenolic Acid results in increased cell death, in Blood, Cell Line, Tumor (PMID 27099147)
- Guanosine inhibits the reaction [Mycophenolic Acid results in decreased cell population proliferation], in Mesangial Cells (PMID 10052478)
- Mycophenolic Acid inhibits the reaction [IL15 protein results in increased cell population proliferation], in T-Lymphocytes (PMID 12193749)
- Mycophenolic Acid inhibits the reaction [IL2 protein results in increased cell population proliferation], in T-Lymphocytes (PMID 12193749)
- Mycophenolic Acid inhibits the reaction [[PDGFB protein binds to PDGFB protein] which results in increased cell population proliferation], in Mesangial Cells, Cells, Cultured (PMID 10052478)
- Mycophenolic Acid results in decreased cell population proliferation, in T-Lymphocytes (PMID 12193749, 18699845)
- Mycophenolic Acid results in decreased cell population proliferation, in Mesangial Cells, Cells, Cultured (PMID 10052478)
- Mycophenolic Acid results in decreased cell population proliferation, in Myocytes, Smooth Muscle, Cells, Cultured (PMID 10052478)
- Mycophenolic Acid results in decreased cell population proliferation, in B-Lymphocytes (PMID 19005412)
- Mycophenolic Acid results in decreased cell population proliferation, in Leukocytes, Mononuclear (PMID 20450974)
- Mycophenolic Acid results in decreased cell population proliferation, in Islets of Langerhans, Cells, Cultured (PMID 17391142)
- Mycophenolic Acid results in decreased cellular metabolic process, in Caco-2 Cells (PMID 35321622)
- Mycophenolic Acid results in decreased cellular metabolic process, in Hep G2 Cells (PMID 36617552)
- Mycophenolic Acid results in decreased cellular metabolic process, in Hepatocytes, Cell Line, Tumor (PMID 36617552)
- schizandrin A inhibits the reaction [Mycophenolic Acid results in decreased cellular metabolic process], in Caco-2 Cells (PMID 35321622)
- Mycophenolic Acid affects detection of oxidative stress, in Caco-2 Cells (PMID 35321622)
- [Mycophenolic Acid affects detection of oxidative stress] which results in increased abundance of Malondialdehyde, in Caco-2 Cells (PMID 35321622)
- schizandrin A inhibits the reaction [[Mycophenolic Acid affects detection of oxidative stress] which results in increased abundance of Malondialdehyde], in Caco-2 Cells (PMID 35321622)
- Mycophenolic Acid results in decreased glycosylation, in Monocytes (PMID 8536794)
- Guanosine inhibits the reaction [Mycophenolic Acid results in decreased leukocyte mediated cytotoxicity], in Killer Cells, Natural, Cells, Cultured (PMID 20736080)
- Mycophenolic Acid results in decreased leukocyte mediated cytotoxicity, in Killer Cells, Natural, Cells, Cultured (PMID 20736080)
- Mycophenolic Acid results in decreased lymphocyte activation, in B-Lymphocytes (PMID 19005412)
- Mycophenolic Acid promotes the reaction [Methotrexate results in increased positive regulation of cell death], in Stomach, Cell Line, Tumor (PMID 16609701)
- Mycophenolic Acid results in increased positive regulation of T cell apoptotic process, in T-Lymphocytes, Cell Line, Tumor (PMID 16059982)
- Mycophenolic Acid affects reactive oxygen species metabolic process, in Caco-2 Cells (PMID 35321622)
- [Mycophenolic Acid affects reactive oxygen species metabolic process] which results in increased abundance of Reactive Oxygen Species, in Caco-2 Cells (PMID 35321622)
- schizandrin A inhibits the reaction [[Mycophenolic Acid affects reactive oxygen species metabolic process] which results in increased abundance of Reactive Oxygen Species], in Caco-2 Cells (PMID 35321622)
- Mycophenolic Acid results in decreased superoxide dismutase activity, in Caco-2 Cells (PMID 35321622)
- schizandrin A inhibits the reaction [Mycophenolic Acid results in decreased superoxide dismutase activity], in Caco-2 Cells (PMID 35321622)
